Regulon: HrcA regulon
Species: Methylibium petroleiphilum PM1
Database: RegPrecise 3
Biological process: Heat shock response
Effector: Heat shock
Regulator family: HrcA
Regulator locus tag: Mpe_A3333
Regulog: HrcA - Comamonadaceae
Regulator type: Transcription factor
Regulation mode: repressor
Size: 3 genes in 2 operons
Method: comparative genomics reconstruction; positions are relative to the first gene's start codon

Regulated operons:
- rpoH. Site: TTAGCACTCGTTTTACGTGAGTGCTAA at -54 (score 7.2). Genes: rpoH (Mpe_A3171): Heat shock response RNA polymerase sigma factor RpoH (Sigma 32).
- groS-groL. Site: CTAGCACTCGCGCAGACTGAGTGCTAA at -129 (score 6.3). Genes: groS (Mpe_A0427): Heat shock protein 60 family co-chaperone GroES; groL (Mpe_A0428): Heat shock protein 60 family chaperone GroEL.
